Transcription factor: Smarca4 (SWI/SNF related, matrix associated, actin dependent regulator of chromatin, subfamily a, member 4)
Species: Mus musculus
Database: TRRUST v2
Content: regulatory links found by sentence-based text mining and checked by hand

Activated targets (7):
- Calm1 (calmodulin 1): PMID 23963727
- Cd44 (CD44 antigen): PMID 15867346
- Cdh1 (cadherin 1): PMID 15867346
- Hmox1 (heme oxygenase 1): PMID 17313370
- Myog (myogenin): PMID 17194702
- Nfkbia (nuclear factor of kappa light polypeptide gene enhancer in B cells inhibitor, alpha): PMID 12361720
- Sftpb (surfactant associated protein B): PMID 19906647, 25079229

Repressed targets (3):
- Epb42 (erythrocyte membrane protein band 4.2): PMID 16800816
- Pou5f1 (POU domain, class 5, transcription factor 1): PMID 20485553, 19056910
- Adamts1 (ADAM metallopeptidase with thrombospondin type 1 motif 1): PMID 18267097

Targets, direction not stated (9):
- Cdkn1a (cyclin dependent kinase inhibitor 1A): PMID 22563078
- Il4 (interleukin 4): PMID 25037220
- Mitf (melanogenesis associated transcription factor): PMID 19288495
- Nanog (Nanog homeobox): PMID 19056910
- Rest (RE1-silencing transcription factor): PMID 19056910
- Sall4 (spalt like transcription factor 4): PMID 19056910
- Sox2 (SRY (sex determining region Y)-box 2): PMID 19056910
- Sparc (secreted acidic cysteine rich glycoprotein): PMID 20687958
- Tbx5 (T-box 5): PMID 21304516
